6-hydroxymethyl-dihydropterin diphosphate biosynthesis (BRENDA pathway; reactions matched in BKMS-react)

1. 7,8-dihydroneopterin = 6-(hydroxymethyl)-7,8-dihydropterin + glycolaldehyde
   enzyme: dihydroneopterin aldolase (EC 4.1.2.25) [Saccharomyces cerevisiae S288C FOL1; Escherichia coli K-12 folB; Arabidopsis thaliana FOLB1, FOLB2, FOLB3; Bacillus subtilis subsp. subtilis str. 168 folB]
   note: natural substrates
   ids: KEGG R03504; MetaCyc H2NEOPTERINALDOL-RXN; SABIO-RK 3293; BRENDA BR357
2. ATP + 6-hydroxymethyl-7,8-dihydropterin = AMP + 6-hydroxymethyl-7,8-dihydropterin diphosphate
   enzyme: 2-amino-4-hydroxy-6-hydroxymethyldihydropteridine diphosphokinase (EC 2.7.6.3) [Saccharomyces cerevisiae S288C FOL1; Escherichia coli K-12 folK; Arabidopsis thaliana CytHPPK/DHPS, MitHPPK/DHPS; Bacillus subtilis subsp. subtilis str. 168 folK]
   note: natural substrates
   ids: KEGG R03503; MetaCyc H2PTERIDINEPYROPHOSPHOKIN-RXN; SABIO-RK 3292; BRENDA BR47856
3. (7,8-dihydropterin-6-yl)methyl diphosphate + 4-(beta-D-ribofuranosyl)aniline 5'-phosphate = N-[(7,8-dihydropterin-6-yl)methyl]-4-(beta-D-ribofuranosyl)aniline 5'-phosphate + diphosphate
   enzyme: 7,8-dihydropterin-6-yl-methyl-4-(beta-D-ribofuranosyl)aminobenzene 5'-phosphate synthase (EC 2.5.1.105)
   note: natural substrates
   ids: MetaCyc RXN-10009; BRENDA BR50431
4. 2,5-diamino-6-(5-phospho-D-ribosylamino)pyrimidin-4(3H)-one = 7,8-dihydroneopterin 3'-phosphate + H2O
   enzyme: 2,5-diamino-6-(5-phospho-D-ribosylamino)pyrimidin-4(3H)-one isomerase/dehydratase (EC 4.2.1.160)
   note: natural substrates
   ids: MetaCyc RXN-15730; BRENDA BR51538
5. 7,8-dihydroneopterin 3'-phosphate = 6-(hydroxymethyl)-7,8-dihydropterin + glycolaldehyde phosphate
   enzyme: dihydroneopterin phosphate aldolase (EC 4.1.2.59)
   note: natural substrates
   ids: MetaCyc RXN-18378; BRENDA BR52079
6. GTP + H2O = formate + 7,8-dihydroneopterin 3'-triphosphate
   enzyme: GTP cyclohydrolase I (EC 3.5.4.16) [Homo sapiens GCH1; Mus musculus Gch1; Saccharomyces cerevisiae S288C FOL2; Escherichia coli K-12 folE; Arabidopsis thaliana GCH1; Bacillus subtilis subsp. subtilis str. 168 folE, folE2]
   note: four-step reaction (see R00428+R05046+R05048+R04639); natural substrates
   ids: KEGG R00424; MetaCyc GTP-CYCLOHYDRO-I-RXN; SABIO-RK 9177; BRENDA BR22737
7. GTP + 4 H2O = formate + 2,5-diamino-6-hydroxy-4-(5-phospho-D-ribosylamino)pyrimidine + 2 phosphate
   enzyme: GTP cyclohydrolase II (EC 3.5.4.25) [Saccharomyces cerevisiae S288C RIB1; Escherichia coli K-12 ribA; Arabidopsis thaliana RIBA1, RIBA3; Bacillus subtilis subsp. subtilis str. 168 ribBA]
   note: multi-step reaction; natural substrates, multi-step reaction
   ids: KEGG R00425; MetaCyc GTP-CYCLOHYDRO-II-RXN; BRENDA BR26117
8. 7,8-dihydroneopterin 2',3'-cyclic phosphate + H2O = 7,8-dihydroneopterin 3'-phosphate
   enzyme: 7,8-dihydroneopterin 2',3'-cyclic phosphate phosphodiesterase (EC 3.1.4.56)
   note: natural substrates
   ids: MetaCyc RXN-12356; BRENDA BR50443
9. 7,8-dihydroneopterin 2',3'-cyclic phosphate + H2O = 7,8-dihydroneopterin 2'-phosphate
   enzyme: 7,8-dihydroneopterin 2',3'-cyclic phosphate phosphodiesterase (EC 3.1.4.56)
   note: natural substrates
   ids: MetaCyc RXN-12357; BRENDA BR50444
10. GTP + H2O = 7,8-dihydroneopterin 2',3'-cyclic phosphate + formate + diphosphate
   enzyme: GTP cyclohydrolase I (EC 3.5.4.16) [Homo sapiens GCH1; Mus musculus Gch1; Saccharomyces cerevisiae S288C FOL2; Escherichia coli K-12 folE; Arabidopsis thaliana GCH1; Bacillus subtilis subsp. subtilis str. 168 folE, folE2]; GTP cyclohydrolase IV (EC 3.5.4.39)
   note: natural substrates
   ids: MetaCyc RXN-10063; BRENDA BR50468
11. 7,8-dihydroneopterin 3'-triphosphate + H2O = 7,8-dihydroneopterin 3'-phosphate + diphosphate
   enzyme: no enzyme assigned; dihydroneopterin triphosphate diphosphatase (EC 3.6.1.67) [Escherichia coli K-12 nudB; Arabidopsis thaliana NUDT1]
   note: natural substrates
   ids: KEGG R04638; MetaCyc H2NEOPTERINP3PYROPHOSPHOHYDRO-RXN; SABIO-RK 10428; BRENDA BR51137
12. 7,8-dihydroneopterin 3'-triphosphate = 6-(hydroxymethyl)-7,8-dihydropterin + glycolaldehyde triphosphate
   enzyme: dihydroneopterin triphosphate aldolase (EC 4.1.2.60)
   note: natural substrates
   ids: MetaCyc RXN-18377; BRENDA BR52078
Gene names in square brackets are Swiss-Prot proteins with that EC number.